Low agonist sensitivity (CHRNA2)3:(CHRNB4)2 nAChR activated by Acetylcholine. (Human)
GO-CAM causal activity model. Organism: Homo sapiens.

Activities:
1. acetylcholine-gated monoatomic cation-selective channel activity, enabled by acetylcholine-gated channel complex (made of CHRNA2, CHRNB4) [PMID 24467848]
   cation (located in extracellular region) => cation (located in cytoplasm) [PMID 24467848]
   occurs in: synapse [PMID 24467848]
   part of: acetylcholine receptor signaling pathway [PMID 24467848]
   small-molecule activator (+): acetylcholine

Gene products: CHRNA2, CHRNB4